A KEGG ortholog group

Name of this ortholog: ComB7 competence protein
KEGG ortholog K12051
Symbol: comB7
